Curated model of A. baumannii ATCC 19606 (BioModels MODEL2406250008): Glycolysis / Gluconeogenesis; rn00052 Galactose metabolism; rn00500 Starch and sucrose metabolism; rn00520 Amino sugar and nucleotide sugar metabolism; rn01100 Metabolic pathways; rn01110 Biosynthesis of secondary metabolites; rn01120 Microbial metabolism in diverse environments
Organism: Acinetobacter baumannii ATCC 19606 = CIP 70.34 = JCM 6841
1 reaction and 2 genes.

- alpha-D-Glucose 6-phosphate ⇌ D-Glucose 1-phosphate in the cytoplasm. alpha-D-Glucose 1-phosphate 1,6-phosphomutase (EC 5.4.2.2, 5.4.2.5), encoded by PROKKA_00114 or PROKKA_01038.

Genes: PROKKA_00114, PROKKA_01038